Abediterol napadisylate (USAN)
KEGG drug D10220

Properties
- Formula: (C25H30F2N2O4)2. C10H8O6S2
- Exact mass: 1208.4110
- Mol weight: 1209.33

Efficacy
- Bronchodilator, beta2-Adrenergic receptor agonist

Targets
- ADRB2

Pathways of the targets
- Calcium signaling pathway (hsa04020)
- cAMP signaling pathway (hsa04024)
- Neuroactive ligand-receptor interaction (hsa04080)

Interactions
- Drug interaction

Class
- Cardiovascular agent
- DG01456  Adrenergic receptor agonist
- DG01455  beta-Adrenergic receptor agonist
- DG01452  beta2-Adrenergic receptor agonist

Classification
- Drug groups > Cardiovascular agent > DG01456  Adrenergic receptor agonist > DG01455  beta-Adrenergic receptor agonist > DG01452  beta2-Adrenergic receptor agonist > DG01232  Abediterol
- Target-based classification of drugs > G Protein-coupled receptors > Rhodopsin family > Adrenaline > ADRB2

Comment
- Phenethylamine derivative
- Treatment of asthma and COPD
- Chemical structure group: DG01232

Cross-references
- CAS: 1044516-17-7
- PubChem: 163312251
